Transcription factor: CUX1 (cut like homeobox 1)
Species: Homo sapiens
Database: CollecTRI
Content: signed transcription factor to target gene interactions collected from curated and text-mined resources

Activated targets (21):
- ARHGDIB (Rho GDP dissociation inhibitor beta): Pavlidis2021; PMID 19635798
- CCN5 (cellular communication network factor 5): Pavlidis2021; PMID 19635798
- CCNA2 (cyclin A2): ExTRI, NTNU curated; PMID 18064384
- CCNE2 (cyclin E2): ExTRI, GEREDB; PMID 16508018
- CDH2 (cadherin 2): Pavlidis2021; PMID 19635798
- CYBB (cytochrome b-245 beta chain): ExTRI, Pavlidis2021, TRRUST; PMID 14605447, 15618156, 18765732, 1885602, 8663528
- DHFR (dihydrofolate reductase): ExTRI, NTNU curated; PMID 18064384
- FLNA (filamin A): Pavlidis2021; PMID 19635798
- ITGB2 (integrin subunit beta 2): Pavlidis2021; PMID 19635798
- KISS1 (KiSS-1 metastasis suppressor): ExTRI, NTNU curated, Pavlidis2021; PMID 21672609
- NEU1 (neuraminidase 1): Pavlidis2021; PMID 14597183
- POLA1 (DNA polymerase alpha 1, catalytic subunit): Pavlidis2021; PMID 12438259, 12665598, 18347061
- PTK2 (protein tyrosine kinase 2): Pavlidis2021; PMID 19635798
- RAB36 (RAB36, member RAS oncogene family): Pavlidis2021; PMID 19635798
- RASIP1 (Ras interacting protein 1): Pavlidis2021; PMID 19635798
- RHOBTB3 (Rho related BTB domain containing 3): Pavlidis2021; PMID 19635798
- SNAI1 (snail family transcriptional repressor 1): NTNU curated, Pavlidis2021; PMID 19635798, 20224295
- SNAI2 (snail family transcriptional repressor 2): ExTRI, NTNU curated, Pavlidis2021; PMID 19635798, 20224295
- THBS1 (thrombospondin 1): Pavlidis2021; PMID 19635798
- VIM (vimentin): Pavlidis2021; PMID 19635798
- WNT5A (Wnt family member 5A): ExTRI, GEREDB, TRRUST; PMID 17227781, 23359789

Repressed targets (18):
- ARHGAP32 (Rho GTPase activating protein 32): Pavlidis2021; PMID 19635798
- CDH1 (cadherin 1): ExTRI, GEREDB, NTNU curated, Pavlidis2021; PMID 19635798, 20224295
- CDKN1A (cyclin dependent kinase inhibitor 1A): ExTRI, NTNU curated, Pavlidis2021; PMID 11584018, 12438259, 15269344, 15812824
- CDKN1B (cyclin dependent kinase inhibitor 1B): ExTRI, NTNU curated, Pavlidis2021, TRRUST; PMID 11969263, 18356167, 19332113
- CXCL1 (C-X-C motif chemokine ligand 1): GEREDB, NTNU curated; PMID 11371564
- DCTN6 (dynactin subunit 6): Pavlidis2021; PMID 11969263
- H3C13 (H3 clustered histone 13): GEREDB; PMID 11835395
- H4C9 (H4 clustered histone 9): Pavlidis2021; PMID 12891711
- HLA-B (major histocompatibility complex, class I, B): GEREDB; PMID 11084046
- IRF2BPL (interferon regulatory factor 2 binding protein like): NTNU curated; PMID 22209758
- LIMA1 (LIM domain and actin binding 1): Pavlidis2021; PMID 19635798
- NCAM1 (neural cell adhesion molecule 1): ExTRI, Pavlidis2021; PMID 7910552, 7916260
- OCLN (occludin): ExTRI, GEREDB, Pavlidis2021; PMID 19635798, 20224295
- PCDH10 (protocadherin 10): Pavlidis2021; PMID 19635798
- PIK3IP1 (phosphoinositide-3-kinase interacting protein 1): ExTRI, NTNU curated, SIGNOR; PMID 24316979
- PNN (pinin, desmosome associated protein): Pavlidis2021; PMID 19635798
- PTTG1 (PTTG1 regulator of sister chromatid separation, securin): Pavlidis2021; PMID 22209758
- SI (sucrase-isomaltase): ExTRI, NTNU curated, Pavlidis2021; PMID 12101240, 20945532

Targets with no sign in the literature, counted as activated by default (73):
- ABL1 (ABL proto-oncogene 1, non-receptor tyrosine kinase): ExTRI; PMID 16291747
- AGTR1 (angiotensin II receptor type 1): ExTRI; PMID 18603592
- AKT1 (AKT serine/threonine kinase 1): ExTRI; PMID 14612449, 22422878
- BCL2 (BCL2 apoptosis regulator): ExTRI; PMID 12835724
- BGLAP (bone gamma-carboxyglutamate protein): ExTRI; PMID 10606245
- CA9 (carbonic anhydrase 9): ExTRI; PMID 12154057
- CAV1 (caveolin 1): ExTRI; PMID 12679365
- CCND2 (cyclin D2): ExTRI; PMID 16114097
- CD38 (CD38 molecule): ExTRI; PMID 21390257
- CD40 (CD40 molecule): ExTRI; PMID 12374738, 18085478
- CD44 (CD44 molecule (IN blood group)): ExTRI; PMID 20357818
- CD8A (CD8 subunit alpha): ExTRI; PMID 9218488
- CDH13 (cadherin 13): ExTRI; PMID 23438850
- CDK2 (cyclin dependent kinase 2): ExTRI; PMID 12619038, 12732645
- CEBPE (CCAAT enhancer binding protein epsilon): Pavlidis2021; PMID 18765732
- CFTR (CF transmembrane conductance regulator): ExTRI, GEREDB, TRRUST; PMID 10075672
- CHD4 (chromodomain helicase DNA binding protein 4): ExTRI; PMID 22302795
- CR2 (complement C3d receptor 2): TRRUST; PMID 19487031
- CRH (corticotropin releasing hormone): ExTRI; PMID 22734038
- CXCL14 (C-X-C motif chemokine ligand 14): ExTRI; PMID 17496784
- CYP7A1 (cytochrome P450 family 7 subfamily A member 1): ExTRI; PMID 20842632
- DAXX (death domain associated protein): ExTRI; PMID 21672609, 22209758
- DBH (dopamine beta-hydroxylase): ExTRI; PMID 11923423
- DEFA1B (defensin alpha 1B): Pavlidis2021; PMID 18765732
- ECT2 (epithelial cell transforming 2): DoRothEA-A, ExTRI, HTRI, Pavlidis2021, TFactS, TRRUST; PMID 19015243, 21886810
- ERVK-11 (endogenous retrovirus group K member 11): ExTRI; PMID 12665598, 18347061
- FBXO10 (F-box protein 10): ExTRI; PMID 23138933
- FTO (FTO alpha-ketoglutarate dependent dioxygenase): TRRUST; PMID 23341774
- GSTK1 (glutathione S-transferase kappa 1): ExTRI; PMID 9130595
- HBG1 (hemoglobin subunit gamma 1): ExTRI; PMID 2476717
- HIF1AN (hypoxia inducible factor 1 subunit alpha inhibitor): ExTRI, HTRI, NTNU curated; PMID 17682059
- HPS5 (HPS5 biogenesis of lysosomal organelles complex 2 subunit 2): ExTRI; PMID 15681052
- HSPB1 (heat shock protein family B (small) member 1): ExTRI; PMID 19656944, 22275515
- ICAM1 (intercellular adhesion molecule 1): ExTRI; PMID 17855547
- IFNG (interferon gamma): ExTRI; PMID 10868937
- IGHE (immunoglobulin heavy constant epsilon): ExTRI; PMID 22422878
- IKBKG (inhibitor of nuclear factor kappa B kinase regulatory subunit gamma): ExTRI; PMID 22615874
- IL4 (interleukin 4): ExTRI; PMID 20225206
- IL6 (interleukin 6): ExTRI; PMID 9529131
- JUN (Jun proto-oncogene, AP-1 transcription factor subunit): ExTRI; PMID 18614194
- KIF23 (kinesin family member 23): ExTRI, HTRI, Pavlidis2021, TFactS; PMID 19015243
- KMT2E (lysine methyltransferase 2E (inactive)): ExTRI; PMID 19264965
- LATS1 (large tumor suppressor kinase 1): ExTRI; PMID 19656388
- LINGO1 (leucine rich repeat and Ig domain containing 1): ExTRI; PMID 20659559
- MARCKS (myristoylated alanine rich protein kinase C substrate): Pavlidis2021; PMID 19635798
- MYC (MYC proto-oncogene, bHLH transcription factor): ExTRI, GEREDB, NTNU curated, Pavlidis2021; PMID 18356167, 8196661, 9130595
- NGF (nerve growth factor): ExTRI; PMID 10900073, 12619038, 7556925
- NGFR (nerve growth factor receptor): ExTRI; PMID 10544233, 10900073, 12619038, 12821676, 16275928, 18056468, 20659559, 21105874, 23785138, 8846003
- NOS2 (nitric oxide synthase 2): ExTRI; PMID 10229863, 10868937, 16144552
- NTRK1 (neurotrophic receptor tyrosine kinase 1): ExTRI; PMID 10900073, 16275928, 23951412
- OAS1 (2'-5'-oligoadenylate synthetase 1): ExTRI; PMID 9218488
- PI3 (peptidase inhibitor 3): ExTRI; PMID 10229863, 10753867, 11689575
- PIK3C3 (phosphatidylinositol 3-kinase catalytic subunit type 3): ExTRI; PMID 10868937
- PIK3R1 (phosphoinositide-3-kinase regulatory subunit 1): ExTRI; PMID 14612449, 24316979
- PPIA (peptidylprolyl isomerase A): ExTRI; PMID 19264965
- PSIP1 (PC4 and SRSF1 interacting protein 1): ExTRI; PMID 22019592, 22615874, 23138933
- PTPN13 (protein tyrosine phosphatase non-receptor type 13): ExTRI; PMID 10544233
- RAC3 (Rac family small GTPase 3): ExTRI; PMID 16551621
- RACGAP1 (Rac GTPase activating protein 1): DoRothEA-A, ExTRI, HTRI, Pavlidis2021, TFactS, TRRUST; PMID 19015243, 21886810
- RUNX2 (RUNX family transcription factor 2): GEREDB, NTNU curated; PMID 17060321
- SCARB1 (scavenger receptor class B member 1): ExTRI; PMID 15345670
- SELE (selectin E): ExTRI; PMID 7690126
- SMARCA2 (SWI/SNF related BAF chromatin remodeling complex subunit ATPase 2): ExTRI; PMID 19264965
- SMARCA4 (SWI/SNF related BAF chromatin remodeling complex subunit ATPase 4): ExTRI; PMID 19264965
- SON (SON DNA and RNA binding protein): ExTRI; PMID 18085478
- STAT5A (signal transducer and activator of transcription 5A): ExTRI; PMID 12819296
- STAT6 (signal transducer and activator of transcription 6): ExTRI; PMID 15695802
- TGFBR2 (transforming growth factor beta receptor 2): ExTRI; PMID 10545217, 12794834
- TNFRSF1B (TNF receptor superfamily member 1B): ExTRI; PMID 22615874
- TOP2B (DNA topoisomerase II beta): ExTRI; PMID 22474351
- TRAF6 (TNF receptor associated factor 6): ExTRI; PMID 10544233
- VEGFC (vascular endothelial growth factor C): ExTRI; PMID 19724686, 19934313
- WNT2 (Wnt family member 2): ExTRI; PMID 19738070
